EC 1.1.1.236: tropinone reductase II (BRENDA) (part 2 of 2)
Reaction: pseudotropine + NADP+ = tropinone + NADPH + H+

Molecular weight:
- 103000 Da (major peak, gel filtration); Hyoscyamus niger [Portsteffen 1992]
- 25000-55000 Da (TRII preparation is not yet pure and shows numerous bands); Datura stramonium [Portsteffen 1992]
- 27500 Da (3 * 27500); Atropa belladonna [Portsteffen 1994]
- 27700 Da (3 * 27700, SDS-PAGE); Datura stramonium [Portsteffen 1994]
- 28290 Da (sequence analysis); Anisodus acutangulus [Kai 2009]
- 28310 Da (calculation from sequence of cDNA); Solanum tuberosum, Datura stramonium, Atropa belladonna, Hyoscyamus niger [Draeger 2006]
- 28400 Da (SDS-PAGE); Solanum tuberosum [Kaiser 2006]
- 29000 Da (3 * 29000); Datura stramonium [Portsteffen 1994]
- 29000 Da (3 * 29000, SDS-PAGE); Hyoscyamus niger [Portsteffen 1992, Nakajima 1999b]
- 29000 Da (4 * 29000, SDS-PAGE); Hyoscyamus niger [Portsteffen 1992]
- 29000 Da (x * 29000, recombinant His-tagged enzyme, SDS-PAGE); Solanum dulcamara [Freydank 2008]
- 29420 Da; Dendrobium nobile [Cheng 2013]
- 39000 Da (2 * 39000, SDS-PAGE); Hyoscyamus niger [Draeger 1988]
- 69000 Da (minor peak, gel filtration); Hyoscyamus niger [Portsteffen 1992]
- 77700 Da (gel filtration); Datura stramonium [Portsteffen 1994]
- 78500 Da; Atropa belladonna [Portsteffen 1994]
- 84000 Da (gel filtration); Hyoscyamus niger [Draeger 1988]

pH optimum:
- 4.5-5 (optimum for tetrahydrothiopyran-4-one reduction); Datura stramonium [Portsteffen 1994]
- 5; Solanum tuberosum [Draeger 2006]
- 5.3-6.5; Hyoscyamus niger [Portsteffen 1992]
- 5.8; Hyoscyamus niger [Draeger 1988, Draeger 2006]
- 5.8 (forward reaction); Hyoscyamus niger [Portsteffen 1992]
- 6; Hyoscyamus niger [Couladis 1991]
- 6.25; Datura stramonium, Atropa belladonna [Portsteffen 1994, Draeger 2006]
- 6.4; Datura inoxia, Solanum tuberosum [Couladis 1991, Kaiser 2006]
- 6.4 (recombinant His-tagged enzyme); Solanum dulcamara [Freydank 2008]
- 6.8 (tropinone reduction); Datura stramonium [Couladis 1991]
- 8 (tropinone reduction assay at); Dendrobium nobile [Cheng 2013]
- 9.5 (tropine oxidation); Datura stramonium [Couladis 1991]

pH range:
- the recombinant His-tagged enzyme shows a broader pH spectrum compared to the wild-type enzyme; Solanum dulcamara [Freydank 2008]
- 4-5 (reverse oxidative activities); Hyoscyamus niger [Portsteffen 1992]
- 4.5-8.5 (tolerant to pH changes over a wide range); Datura stramonium [Portsteffen 1992]

Temperature optimum:
- 25 °C (assay at); Dendrobium nobile [Cheng 2013]
- 30 assay at; Przewalskia tangutica [Wu 2019]
- 30 °C; Hyoscyamus niger [Draeger 1988]
- 30 °C (assay at); Solanum dulcamara [Freydank 2008]
- 60 °C (tropine oxidation); Datura stramonium [Couladis 1991]

pI:
- 5.35 (sequence analysis); Anisodus acutangulus [Kai 2009]
- 6.44 (sequence calculation); Dendrobium nobile [Cheng 2013]

pH stability:
- 4-8 (keeps 90% of maximal activity in the range pH 5.2-8.2); Datura stramonium [Portsteffen 1994]
- 5.8-8.5 (more acidic buffers inactivate the enzyme highly, 8% of the maximum activity at pH 4.5, more alkaline buffers inhibit the activity less strongly, 61% of the maximum activity at pH 8.5); Hyoscyamus niger [Draeger 1988, Portsteffen 1992]

Thermal stability:
- 24-56 °C (77% of the maximum activity at 24°C, completely inactivated at 56°C); Hyoscyamus niger [Draeger 1988]

Stability:
- activity rapidly lost during purification; Datura stramonium, Atropa belladonna, Hyoscyamus niger [Portsteffen 1992]
- denatured enzyme does not catalyze the reduction of tropinone with NADPH; Datura inoxia [Couladis 1991]
- very unstable; Datura stramonium [Couladis 1991]

Storage:
- -20°C, enzyme preparation can be stored for 3 months without loss of activity; Hyoscyamus niger [Draeger 1988]
- -20°C, stable for at least 3 months; Datura stramonium [Portsteffen 1992]
- 4°C, enzyme preparation can be stored for 4 days without loss of activity, when kept in 10% glycerol enzyme activity is lost within 2 days; Hyoscyamus niger [Draeger 1988]

Crystal structure:
- TrII is crystallized by hanging-drop vapor diffusion with 2-methyl-2,4-pentanediol as precipitating reagent, crystals grown by macroseeding technique, crystals belong to the P4.2.2.1.2 space group with cell dimensions of a = b = 62.8 A and c = 128.4 A; Datura stramonium [Nakajima 1998]

Cloning:
- cDNA coding for TRI and TRII isolated and expressed in Escherichia coli NM522, P29X-encoding gene detected; Datura stramonium [Nakajima 1993]
- cDNA encoding tropinone reductase II; Hyoscyamus niger [Keiner 2002]
- cDNA homologous to pseudotropine-forming tropinone reductase isolated, recombinant protein functionally expressed in Escherichia coli BL21(DE3), transformed with pET21d vectors; Solanum tuberosum [Keiner 2002]
- expressed in Escherichia coli; Solanum tuberosum, Datura stramonium, Atropa belladonna, Hyoscyamus niger [Draeger 2006, Kaiser 2006]
- full-length sequences determined of 5 clones with high homology to TRs; Arabidopsis sp. [Nakajima 1999a]
- gene tr, DNA and amino acid sequence determination and analysis, sequence comparison; Cochlearia officinalis [Brock 2008]
- gene TR2, enzyme overexpression via leaves transformation with Agrobacterium tumefaciens AGL0, quantitative PCR enzyme expression analysis; Solanum tuberosum [Kuester 2017]
- gene trII, DNA and amino acid sequence determination and analysis, expression as C- or N-terminally His-tagged enzyme in Escherichia coli strain SG13009, the His-tage posotion influences the pH dependence of the enzyme, oveview; Solanum dulcamara [Freydank 2008]
- gene TRII, DNA and amino acid sequence determination and analysis, phylogenetic analysis and tree, recombinant expression of His6-tagged wild-type and mutant enzymes in Escherichia coli strain BL21(DE3), realtime PCR enzyme expression analysis; Dendrobium nobile [Cheng 2013]
- overexpression in Atropa belladonna. Transformation with cDNA of tropinone reductases successfully alters the ratio of tropine-derived alkaloids versus pseudotropine-derived alkaloids; Datura stramonium [Richter 2005]
- P29X-encoding gene detected; Atropa belladonna [Nakajima 1993]
- quantitative real-time PCR enzyme expression analysis; Hyoscyamus muticus, Hyoscyamus senecionis [Dehghan 2017]
- TRII cDNA subcloned from pTR2EN induced in Escherichia coli BL21(DE3); Datura stramonium [Nakajima 1998]
- TRII cDNA, in Escherichia coli expression vector pET21d; Datura stramonium, Hyoscyamus niger [Nakajima 1999b]
- TRII, DNA and amino acid sequence determiation and analysis, phylogenetic analysis and tree, quantitative real-time PCR expression level analysis, recombinant epression in Escherichia coli strain Rosetta (DE3); Przewalskia tangutica [Wu 2019]

Purification:
- HiTrap chelating HP Sepharose column chromatography; Solanum tuberosum [Kaiser 2006]
- recombinant His-tagged enzyme from Escherichia coli strain BL21(DE3) by nickel affinity chromatography; Solanum dulcamara [Freydank 2008]
- recombinant His6-tagged wild-type and mutant enzymes from Escherichia coli strain BL21(DE3) by nickel affinity chromatography; Dendrobium nobile [Cheng 2013]
- recombinant StTRII L1; Solanum tuberosum [Keiner 2002]

Names used:
- cf. EC 1.1.1.206, the enzyme is a member of the short-chain dehydrogenase enzyme family; Cochlearia officinalis [Brock 2008]
- the enzyme belongs to the family of short chain dehydrogenases; Solanum dulcamara [Freydank 2008]
- DnTR2; Dendrobium nobile [Cheng 2013]
- pseudotropine forming tropinone reductase; Solanum tuberosum, Datura stramonium, Atropa belladonna, Hyoscyamus niger [Draeger 2006]
- pseudotropine reductase II; Przewalskia tangutica [Wu 2019]
- pseudotropine-forming tropinone reductase; Solanum tuberosum [Kaiser 2006]
- pseudotropinone forming tropinone reductase; Solanum dulcamara [Freydank 2008]
- TR-II; Datura stramonium [Yamashita 2003]
- TR2; Dendrobium nobile, Solanum tuberosum [Cheng 2013, Kuester 2017]
- TRII; Datura stramonium, Solanum tuberosum, Atropa belladonna, Hyoscyamus niger, Solanum dulcamara, Anisodus acutangulus, Dendrobium nobile, Przewalskia tangutica, Hyoscyamus muticus, Hyoscyamus senecionis [Richter 2005, Draeger 2006, Kaiser 2006, Freydank 2008, Kai 2009, Cheng 2013, Kuester 2017, Wu 2019, Dehghan 2017]
- tropinone reductase; Anisodus acutangulus [Kai 2009]
- tropinone reductase I; Hyoscyamus muticus, Hyoscyamus senecionis [Dehghan 2013]
- tropinone reductase II; Datura stramonium, Przewalskia tangutica, Hyoscyamus muticus, Hyoscyamus senecionis [Richter 2005, Wu 2019, Dehghan 2017]
- tropinone reductase-II; Datura stramonium [Yamashita 2003]

KM (mM):
- 0.087 tropinone pH 6.4, 30°C, enzyme TRII; Przewalskia tangutica [Wu 2019]
- 0.87 tropinone pH 6.4, 30°C; Przewalskia tangutica [Wu 2019]
- Michaelis-Menten kinetics; Przewalskia tangutica [Wu 2019]

Organism:
- Przewalskia tangutica A0A6B7HD48 [Wu 2019]
- Przewalskia tangutica A0A6B7HD48 isoform tropinone reductase II [Wu 2019]

kcat (1/s):
- 10.26 tropinone pH 6.4, 30°C, enzyme TRI; Przewalskia tangutica [Wu 2019]
- 116.9 tropinone pH 6.4, 30°C; Przewalskia tangutica [Wu 2019]

pH Optimum:
- 6.8; Przewalskia tangutica [Wu 2019]

kcat/KM (1/mM/s):
- 117.9 tropinone pH 6.4, 30°C, enzyme TRI; Przewalskia tangutica [Wu 2019]

References:
[Nakajima 1999a] Nakajima, K.; Kato, H.; Oda, J.; Yamada, Y.; Hashimoto, T. Site-directed mutagenesis of putative substrate-binding residues reveals a mechanism controlling the different stereospecificities of two tropinone reductases (1999), J. Biol. Chem., 274, 16563-16568.
[Draeger 1988] Draeger, B.; Hashimoto, T.; Yamada, Y. Purification and characterization of pseudotropine forming tropinone reductase from Hyoscyamus niger root cultures (1988), Agric. Biol. Chem., 52, 2663-2667.
[Couladis 1991] Couladis, M.M.; Brent Friesen, J.; Landgrebe, M.E.; Leete, E. Enzymes catalysing the reduction of tropinone to tropine and psi-tropine isolated from the roots of Datura innoxia (1991), Phytochemistry, 30, 801-805.
[Portsteffen 1992] Portsteffen, A.; Draeger, B.; Nahrstedt, A. Two tropinone reducing enzymes from Datura stramonium transformed root cultures (1992), Phytochemistry, 31, 1135-1138.
[Nakajima 1993] Nakajima, K.; Hashimoto, T.; Yamada, Y. Two tropinone reductases with different stereospecificities are short-chain dehydrogenases evolved from a common ancestor (1993), Proc. Natl. Acad. Sci. USA, 90, 9591-9595.
[Portsteffen 1994] Portsteffen, A.; Draeger, B.; Nahrstedt, A. The reduction of tropinone in Datura stramonium root cultures by two specific reductases (1994), Phytochemistry, 37, 391-400.
[Nakajima 1998] Nakajima, K.; Yamashita, A.; Akama, H.; Nakatsu, T.; Kato, H.; Hashimoto, T.; Oda, J.; Yamada, Y. Crystal structures of two tropinone reductases: Different reaction stereospecificities in the same protein fold (1998), Proc. Natl. Acad. Sci. USA, 95, 4876-4881.
[Nakajima 1999b] Nakajima, K.; Hashimoto, T. Two tropinone reductases, that catalyze opposite stereospecific reductions in tropane alkaloid biosynthesis, are localized in plant root with different cell-specific patterns (1999), Plant Cell Physiol., 40, 1099-1107.
[Keiner 2002] Keiner, R.; Kaiser, H.; Nakajima, K.; Hashimoto, T.; Draeger, B. Molecular cloning, expression and characterization of tropinone reductase II, an enzyme of the SDR family in Solanum tuberosum (L.) (2002), Plant Mol. Biol., 48, 299-308.
[Yamashita 2003] Yamashita, A.; Endo, M.; Higashi, T.; Nakatsu, T.; Yamada, Y.; Oda, J.; Kato, H. Capturing enzyme structure prior to reaction initiation: tropinone reductase-II-substrate complexes (2003), Biochemistry, 42, 5566-5573.
[Richter 2005] Richter, U.; Rothe, G.; Fabian, A.K.; Rahfeld, B.; Drager, B. Overexpression of tropinone reductases alters alkaloid composition in Atropa belladonna root cultures (2005), J. Exp. Bot., 56, 645-652.
[Draeger 2006] Draeger, B. Tropinone reductases, enzymes at the branch point of tropane alkaloid metabolism (2006), Phytochemistry, 67, 327-337.
[Kaiser 2006] Kaiser, H.; Richter, U.; Keiner, R.; Brabant, A.; Hause, B.; Draeger, B. Immunolocalisation of two tropinone reductases in potato (Solanum tuberosum L.) root, stolon, and tuber sprouts (2006), Planta, 225, 127-137.
[Brock 2008] Brock, A.; Brandt, W.; Draeger, B. The functional divergence of short-chain dehydrogenases involved in tropinone reduction (2008), Plant J., 54, 388-401.
[Freydank 2008] Freydank, A.C.; Brandt, W.; Draeger, B. Protein structure modeling indicates hexahistidine-tag interference with enzyme activity (2008), Proteins, 72, 173-183.
[Kai 2009] Kai, G.; Li, L.; Jiang, Y.; Yan, X.; Zhang, Y.; Lu, X.; Liao, P.; Chen, J. Molecular cloning, characterization of two tropinone reductases in Anisodus acutangulus and enhancement of tropane alkaloids production in AaTRI-transformed hairy roots (2009), Biotechnol. Appl. Biochem., 54, :177-186.
[Dehghan 2013] Dehghan, E.; Shahriari Ahmadi, F.; Ghotbi Ravandi, E.; Reed, D.W.; Covello, P.S.; Bahrami, A.R. An atypical pattern of accumulation of scopolamine and other tropane alkaloids and expression of alkaloid pathway genes in Hyoscyamus senecionis (2013), Plant Physiol. Biochem., 70C, 188-194.
[Cheng 2013] Cheng, X.; Chen, W.; Zhou, Z.; Liu, J.; Wang, H. Functional characterization of a novel tropinone reductase-like gene in Dendrobium nobile Lindl (2013), J. Plant Physiol., 170, 958-964.
[Kuester 2017] Kuester, N.; Rosahl, S.; Draeger, B. Potato plants with genetically engineered tropane alkaloid precursors (2017), Planta, 245, 355-365.
[Wu 2019] Wu, N.; Jian, D.; Xiang, M.; Chen, M.; Lan, X.; Liao, Z.; Liu, X. Biochemical characterization reveals the functional divergence of two tropinone reductases from Przewalskia tangutica (2019), Biotechnol. Appl. Biochem., 66, 597-606 .
[Dehghan 2017] Dehghan, E.; Reed, D.W.; Covello, P.S.; Hasanpour, Z.; Palazon, J.; Oksman-Caldentey, K.M.; Ahmadi, F.S. Genetically engineered hairy root cultures of Hyoscyamus senecionis and H. muticus ploidy as a promising parameter in the metabolic engineering of tropane alkaloids (2017), Plant Cell Rep., 36, 1615-1626 .